PCCB (Homo sapiens): relations recorded in Recon X
Pathway Commons derived these pairs by rule from the database's reactions. Any PMIDs belong to those reactions, and may not test the pair.

PCCB catalyses a step that follows the step catalysed by ACAA2 [PMID 3460076, 8188292, 9469587, 9819701, 10407780]; ACADM [PMID 2565344, 3460076, 8188292]; ACADS [PMID 2565344, 3460076, 8188292]; ACAT1 [PMID 676035, 3460076, 5725512, 6765947, 8188292, 8434582 and 3 more]; ACOT2 [PMID 3460076, 8188292, 11013297]; ACOT7 [PMID 3460076, 8188292, 11013297]; ACSS1 [PMID 3460076, 8188292, 11150295]; ALDH6A1 [PMID 1527093, 3460076, 6765947, 8188292, 8434582, 10947204 and 2 more]; CA5A [PMID 3460076, 6765947, 8188292, 8356065, 9336012, 10409679 and 6 more]; CA5B [PMID 3460076, 6765947, 8188292, 8356065, 9336012, 10409679 and 6 more]; CRAT [PMID 3460076, 3759988, 8188292, 11257506]; ECHS1 [PMID 3460076, 8188292]; HADH [PMID 3460076, 8188292]; HADHB [PMID 3460076, 7639525, 8188292, 8434582, 9469587, 9819701 and 1 more]; MCCC1 [PMID 3460076, 7059658, 8188292, 11181649, 11406611]; MCCC2 [PMID 3460076, 7059658, 8188292, 11181649, 11406611]; SCP2 [PMID 3460076, 8188292, 10706581].
PCCB catalyses a step that precedes the step catalysed by MCEE [PMID 3460076, 6765947, 8188292, 8434582, 11481338, 13752080 and 2 more]; MLYCD [PMID 3460076, 8188292, 12123667, 12955715].
PCCB controls consumption of hydrogencarbonate [PMID 3460076, 8188292, 8434582]; propionyl-CoA(4-) [PMID 3460076, 8188292, 8434582].
PCCB controls production of (S)-methylmalonyl-CoA(5-) [PMID 3460076, 8188292, 8434582].
PCCB is in a complex with PCCA [PMID 6765947, 14681455, 20725044, 29033250].